Regulon: PdxR regulon
Species: Bacteroides pectinophilus ATCC 43243
Database: RegPrecise 3
Biological process: Pyridoxine biosynthesis
Effector: Pyridoxal-5-phosphate
Regulator family: GntR/MocR
Regulator locus tag: BACPEC_02643
Regulog: PdxR - Clostridia-3
Regulator type: Transcription factor
Size: 1 genes in 1 operons
Method: comparative genomics reconstruction; positions are relative to the first gene's start codon

Regulated operons:
Operon pdxU
  Site: ATCTGGTAT-(15)-AACTGGCAT-(8)-TTGCCACAT at -60 (score 9.3)
  pdxU (BACPEC_01644): Substrate-specific component PdxU of predicted pyridoxin-related ECF transporter
